2-ethyl-4-amidopyridine (cpd34655) in ModelSEED biochemistry

formula C8H10N2O, charge 0, mass 150.18; SMILES CCc1cc(C(N)=O)ccn1; InChIKey LWTBJUQFUISATQ-UHFFFAOYSA-N

MetaCyc CPD-19991

Formed in:
- NADPH + O2 + 2 H+ + (2-ethylpyridin-4-yl)(imino)methanesulfinate => H2O + NADP + Sulfur dioxide + 2-ethyl-4-amidopyridine (rxn40591)
- 3 NADPH + 3 O2 + 3 H+ + Ethionamide => 3 H2O + 3 NADP + Sulfur dioxide + 2-ethyl-4-amidopyridine (rxn44691)
Consumed in:
- NAD + 2-ethyl-4-amidopyridine => H2O + ETH-NAD-imine adduct (rxn48273)